2,3-oxidosqualene
Mus musculus, Comparative Toxicogenomics Database, MeSH C002821

Effects on cell and tissue processes:
- [Ro 48-8071 results in decreased positive regulation of cholesterol biosynthetic process] which results in increased abundance of 2,3-oxidosqualene (PMID 16330322)
